Target: VN1R1
Organism: Homo sapiens
Identifier: Q9GZP7
Protein name: Vomeronasal type-1 receptor 1

Regulation collected from pathway and interaction resources:
- Signalling regulators without a cited paper, each inhibits VN1R1: DBI [Wang]

Intercellular roles and location: cell surface, plasma membrane, receptor, transmembrane